Isopentenyl diphosphate biosynthesis via mevalonate pathway in Panax ginseng (Korean ginseng)

Class: Isoprenoid biosynthesis

Sub-pathway: isopentenyl diphosphate from (R)-mevalonate
Step 3 of 3: Diphosphomevalonate decarboxylase 1, gene MVD1, UniProt D0EAP4, EC 4.1.1.33
  (R)-5-diphosphomevalonate + ATP = isopentenyl diphosphate + ADP + CO2 + phosphate [RHEA:23732]
  Location: Peroxisome
  Evidence for the pathway: curator inference
Step 3 of 3: Diphosphomevalonate decarboxylase 2, gene MVD2, UniProt F8QQQ7, EC 4.1.1.33
  (R)-5-diphosphomevalonate + ATP = isopentenyl diphosphate + ADP + CO2 + phosphate [RHEA:23732]
  Location: Peroxisome
  Function: Performs the first committed step in the biosynthesis of isoprene-containing compounds such as sterols and terpenoids (By similarity). Component of the triterpenes (e.g. ginsenosides or panaxosides) and phytosterols biosynthetic pathways (PubMed:24933610, PubMed:29378087). Promotes the accumulation of stigmasterol and beta-sitosterol (PubMed:24933610).
  Evidence for the pathway: curator inference
